Thiopental
Mus musculus, Comparative Toxicogenomics Database, MeSH D013874

Interactions in context:
- GRIA2 protein affects the susceptibility to Thiopental (PMID 10551584)
